Smac mimetics synergize with immune checkpoint inhibitors to promote tumour immunity against glioblastoma
Smac mimetics synergize with immune checkpoint inhibitors to promote tumour immunity against glioblastoma. Shawn T. Beug, et al. Nat Commun. 2017;8:14278. PMC5330852, F9

(1) The presence of therapeutic recombinant antibodies that block the PD-1/PD-L1 axis allows for signalling of the TCR of a CD8+ T-cell with its associated antigen presented by the cancer cell through a MHC-I molecule. Concurrent depletion of the IAPs through SMC treatment can enhance T-cell activation, likely by providing a tumour necrosis factor receptor superfamily (TNFRSF) co-stimulatory response (similar to 4-1BB or OX40 activation), resulting in enhanced activation and expansion of tumour-specific CD8+ T-cells. As a result, Granzyme B (GrzB) and Perforin (Pfn) are secreted to kill target cells. (2) SMC-mediated antagonism of the casp-3 inhibitor, XIAP, can result in enhanced death of tumour cells by GrzB. (3) The depletion of cIAP1 and cIAP2 by SMCs leads to increased local production of TNF-α by T-cells in the tumour microenvironment, an effect that is likely mediated by activation of the alternative NF-κB pathway. (4) As a result of cIAP1/ 2 loss, SMC-treated cancer cells are sensitized to cell death induction in the presence of proinflammatory cytokines, such as TNF-α.

Automatic matches of the figure's words to Mus musculus gene names (unchecked): smc, Cd28, Xiap
